nylon-6 oligomer degradation (MetaCyc pathway)

7 reactions in ModelSEED biochemistry, ordered through shared intermediates.

1. H2O + 1,8-Diazacyclotetradecane-2,9-dione <=> N-(6-Aminohexanoyl)-6-aminohexanoate
  1,8-Diazacyclotetradecane-2,9-dione lactamhydrolase, rxn02468; EC 3.5.2.12
2. H2O + N-(6-Aminohexanoyl)-6-aminohexanoate <=> 2 Epsilcapramine
  N-(6-aminohexanoyl)-6-aminohexanoate amidohydrolase, rxn00044; EC 3.5.1.46; dG'0 0.1 +/- 0.4 kcal/mol (eQuilibrator)
3. 2-Oxoglutarate + Epsilcapramine <=> L-Glutamate + 6-Oxohexanoate
  R05507, rxn03797; EC 2.6.1.-, 2.6.1.af; dG'0 -0.1 +/- 0.5 kcal/mol (eQuilibrator)
4. H2O + NADP + 6-Oxohexanoate => NADPH + 2 H+ + Adipate
  6-oxohexanoate:NADP oxidoreductase, rxn03455; EC 1.2.1.4, 1.2.1.63; dG'0 -9.0 +/- 0.4 kcal/mol (eQuilibrator)
5. H2O + epsilon-Caprolactam <=> Epsilcapramine
  2-Hydroxy-cyclohexan-1-one amidohydrolase, rxn03657; EC 3.5.2.-
6. H2O <=> (nothing)
  2,6-beta-D-Fructan fructanohydrolase, rxn15543; EC 3.2.1.1, 3.2.1.65; dG'0 56.7 +/- 0.0 kcal/mol (Group contribution)
7. H2O + 6-aminohexanoate oligomer <=> Epsilcapramine
  unnamed reaction, rxn47381

Classes: Degradation/Utilization/Assimilation-Other; Degradation/Utilization/Assimilation